# T-box(Pro) regulon

Organism: Clostridium bolteae ATCC BAA-613
Source: RegPrecise 3
Regulator type: RNA regulatory element
Size: 1 genes in 1 operons
Method: comparative genomics reconstruction; positions are relative to the first gene's start codon

Regulated operons:
- proS2. Element: AGATATGACATGGAA... at -309 (score 95.7). Genes: proS2 (CLOBOL_06453): Prolyl-tRNA synthetase (EC 6.1.1.15) ## Archaeal type.

Biological process: Amino acid metabolism
Effector: Pro-tRNA
Regulator family: RF00230
Regulog: T-box(Pro) - Clostridiaceae
